Organism: Leptospira biflexa serovar Patoc (strain Patoc 1 / Ames)

Sub-pathway: (S)-dihydroorotate from bicarbonate
Step 2 of 3: Aspartate carbamoyltransferase catalytic subunit, gene pyrB (LBF_0992), UniProt B0SEH6, EC 2.1.3.2
  carbamoyl phosphate + L-aspartate = N-carbamoyl-L-aspartate + phosphate + H(+) [RHEA:20013]
  Function: Catalyzes the condensation of carbamoyl phosphate and aspartate to form carbamoyl aspartate and inorganic phosphate, the committed step in the de novo pyrimidine nucleotide biosynthesis pathway.
  Evidence for the pathway: by sequence model

Sub-pathway: UMP from orotate
Step 1 of 2: Orotate phosphoribosyltransferase, gene pyrE (LBF_2358), UniProt B0SCV6, EC 2.4.2.10
  orotidine 5'-phosphate + diphosphate = orotate + 5-phospho-alpha-D-ribose 1-diphosphate [RHEA:10380]
  Cofactors: Mg(2+)
  Function: Catalyzes the transfer of a ribosyl phosphate group from 5-phosphoribose 1-diphosphate to orotate, leading to the formation of orotidine monophosphate (OMP).
  Evidence for the pathway: by sequence model

Pathway: UMP biosynthesis via de novo pathway (pyrimidine metabolism) in Leptospira biflexa serovar Patoc (strain Patoc 1 / Ames).
